LPS lipid A biosynthesis in Polaromonas sp. (strain JS666 / ATCC BAA-500)

Class: Bacterial outer membrane biogenesis

Member: Bifunctional protein GlmU, gene glmU (Bpro_0671), UniProt Q12FR3, EC 2.7.7.23, 2.3.1.157
  alpha-D-glucosamine 1-phosphate + acetyl-CoA = N-acetyl-alpha-D-glucosamine 1-phosphate + CoA + H(+) [RHEA:13725]
  N-acetyl-alpha-D-glucosamine 1-phosphate + UTP + H(+) = UDP-N-acetyl-alpha-D-glucosamine + diphosphate [RHEA:13509]
  Cofactors: Mg(2+)
  Location: Cytoplasm
  Evidence for the pathway: by sequence model
Member: UDP-3-O-acylglucosamine N-acyltransferase, gene lpxD (Bpro_2685), UniProt Q12A41, EC 2.3.1.191
  a UDP-3-O-[(3R)-3-hydroxyacyl]-alpha-D-glucosamine + a (3R)-hydroxyacyl-[ACP] = a UDP-2-N,3-O-bis[(3R)-3-hydroxyacyl]-alpha-D-glucosamine + holo-[ACP] + H(+) [RHEA:53836]
  Function: Catalyzes the N-acylation of UDP-3-O-acylglucosamine using 3-hydroxyacyl-ACP as the acyl donor. Is involved in the biosynthesis of lipid A, a phosphorylated glycolipid that anchors the lipopolysaccharide to the outer membrane of the cell.
  Evidence for the pathway: by sequence model
